narXL
Escherichia coli K-12 MG1655, RegulonDB 14.5

Location: 1275179-1277618, reverse strand
Promoter sequences: the transcription start is the capital letter

Genes in order:
1. narX (b1222): sensor histidine kinase NarX
2. narL (b1221): DNA-binding transcriptional dual regulator NarL

Transcription units:
- narX, narL, from promoter narXp (sigma70), start -159 from narX, sequence gtgagtacagtgacttcataaaaattatgagatttttcacggtgctgtaaaatccctaccCttaccgatgtaaagcgacta; activated by ModE-molybdate; repressed by FNR. Unrated evidence, PMID 2832370, 7601854.
